Reaction: chloroethylene,NADH:oxygen oxidoreductase
KEGG reaction R11901

## Equation
Vinyl chloride + NADH + H+ + Oxygen <=> Chloroethylene oxide + NAD+ + H2O

## Compounds
* H2O (C00001, H2O)
* NAD+ (C00003, C21H28N7O14P2)
* NADH (C00004, C21H29N7O14P2)
* Oxygen (C00007, O2)
* H+ (C00080, H)
* Vinyl chloride (C06793, C2H3Cl)
* Chloroethylene oxide (C20303, C2H3ClO)

## Pathways
* Chloroalkane and chloroalkene degradation (map00625)
* Microbial metabolism in diverse environments (map01120)

## Enzymes
* alkene monooxygenase (EC 1.14.13.69)

## Orthologs
* alkene monooxygenase alpha subunit (etnC, K22353)
* alkene monooxygenase beta subunit (etnA, K22354)
* alkene monooxygenase coupling protein (etnB, K22355)
* alkene monooxygenase reductase (etnD, K22356)
* alkene monooxygenase alpha subunit (amoA, K22357)
* alkene monooxygenase beta subunit (amoE, K22358)
* alkene monooxygenase gamma subunit (amoB, K22359)
* alkene monooxygenase ferredoxin subunit (amoC, K22360)
* alkene monooxygenase effector subunit (amoD, K22361)
* alkene monooxygenase ferredoxin reductase component (amoF, K22362)
